Biosynthesis of photopyrone A, photopyrone B, photopyrone C, photopyrone D and 4 more in Photorhabdus laumondii subsp. laumondii TTO1

Organism: Photorhabdus laumondii subsp. laumondii TTO1 (NCBI taxon 243265)
Biosynthetic class: other
Locus: BX470251.1, positions 5617384-5618445. Evidence linking the locus to the compound: Heterologous expression [doi:10.1038/nchembio.1295]; Knock-out studies [doi:10.1038/nchembio.1295]
Annotation: completeness complete, quality questionable.

Compounds
photopyrone A: C15H24O3, 252.1725 Da; SMILES CCCCCCC1=C(C=C(OC1=O)CC(C)C)O; bioactivity: Cytotoxicity; structure evidence: Mass spectrometry [doi:10.1038/nchembio.1295]; MS/MS [doi:10.1038/nchembio.1295]; database ids pubchem:71576814, npatlas:NPA024824
photopyrone B: C16H26O3, 266.1882 Da; SMILES CC(C)CCCCC1=C(C=C(OC1=O)CC(C)C)O; bioactivity: Cytotoxicity; structure evidence: Mass spectrometry [doi:10.1038/nchembio.1295]; Other (GC) [doi:10.1038/nchembio.1295]; database ids pubchem:71576815, npatlas:NPA024825
photopyrone C: C17H28O3, 280.2038 Da; SMILES O=C1OC(=CC(O)=C1CCCCCCCC)CC(C)C; bioactivity: Cytotoxicity; structure evidence: Mass spectrometry [doi:10.1038/nchembio.1295]; database ids npatlas:NPA024826
photopyrone D: C18H30O3, 294.2195 Da; SMILES CC(C)CCCCCCC1=C(C=C(OC1=O)CC(C)C)O; bioactivity: Cytotoxicity; structure evidence: Mass spectrometry [doi:10.1038/nchembio.1295]; database ids pubchem:71576813, npatlas:NPA024827
photopyrone E: C19H32O3, 308.2351 Da; SMILES O=C1OC(=CC(O)=C1CCCCCCCCCC)CC(C)C; bioactivity: Cytotoxicity; structure evidence: Mass spectrometry [doi:10.1038/nchembio.1295]; database ids npatlas:NPA024828
photopyrone F: C20H34O3, 322.2508 Da; SMILES O=C1OC(CC(C)C)=CC(O)=C1CCCCCCCCC(C)C; bioactivity: Cytotoxicity; structure evidence: Mass spectrometry [doi:10.1038/nchembio.1295]; database ids npatlas:NPA024829
photopyrone G: C21H36O3, 336.2664 Da; SMILES O=C1OC(=CC(O)=C1CCCCCCCCCCCC)CC(C)C; bioactivity: Cytotoxicity; structure evidence: Mass spectrometry [doi:10.1038/nchembio.1295]; database ids npatlas:NPA024830
photopyrone H: C22H38O3, 350.2821 Da; SMILES O=C1OC(=CC(O)=C1CCCCCCCCCCC(C)C)CC(C)C; bioactivity: Cytotoxicity; structure evidence: Mass spectrometry [doi:10.1038/nchembio.1295]; database ids npatlas:NPA024831

Genes, in cluster order
PLU_RS20505 (WP_041380364.1; 241 aa, - strand): cupin-like domain-containing protein

References: doi:10.1038/nchembio.1295